Dimethadione
Rattus norvegicus, Comparative Toxicogenomics Database, MeSH D004114

Dimethadione results in increased expression of mRNA:
- Jarid2 (PMID 26311034)

Interactions in context:
- CYP2E1 protein results in decreased methylation of Dimethadione (PMID 8865369)
- CYP3A2 protein results in decreased methylation of Dimethadione (PMID 8865369)

Effects on cell and tissue processes:
- Dimethadione results in increased adult locomotory behavior (PMID 25239635)
- Dimethadione affects regulation of blood pressure, in Blood (PMID 25239635)
